FAM200A
Organism: Homo sapiens
Identifier: Q8TCP9
Protein name: Protein ZBED8L

Regulation collected from pathway and interaction resources:
1. CTLA4 (Cytotoxic T-lymphocyte protein 4) acts on FAM200A [Cellinker; PMID 32589946]
2. AR (Androgen receptor) regulates transcription of FAM200A [HTRIdb; PMID 20610535]

Intercellular roles and location: adhesion, cell adhesion, intracellular, plasma membrane, transmembrane, transmembrane predicted